Disease: Hepatoblastoma
KEGG disease H02302
Category: Cancer

Although malignant tumors of the liver are rare during childhood, hepatoblastoma is the most common liver cancer in children, usually diagnosed during the first 3 years of life. These tumors are thought to arise from hepatic progenitors or hepatoblasts. The most frequent genetic aberrations (70-90%) in hepatoblastoma occur in genes involved in the Wnt signaling pathway. The Wnt signaling pathway is activated often by acquired activating mutations of the beta-catenin (CTNNB1) gene, and less commonly through constitutional mutations of the APC gene or somatic mutations of other genes in the pathway.

Genes:
* CTNNB1 (mutation) (catenin beta 1)
* APC (mutation) (APC regulator of Wnt signaling pathway)
* AXIN2 (mutation) (axin 2)

Classification:
* Human diseases in ICD-11 classification > 02 Neoplasms > Malignant neoplasms, except primary neoplasms of lymphoid, haematopoietic, central nervous system or related tissues > Malignant neoplasms, stated or presumed to be primary, of specified sites, except of lymphoid, haematopoietic, central nervous system or related tissues > Malignant neoplasms of digestive organs > 2C12  Malignant neoplasms of liver or intrahepatic bile ducts

Cross-references:
* ICD-11: 2C12.01
* MeSH: D018197

References:
* Tomlinson GE and Kappler R. Genetics and epigenetics of hepatoblastoma. Pediatr Blood Cancer 59:785-92 (2012) doi:10.1002/pbc.24213
* Yang A et al. Germline APC mutations in hepatoblastoma. Pediatr Blood Cancer 65:e26892 (2018) doi:10.1002/pbc.26892
* Bell D et al. Novel Advances in Understanding of Molecular Pathogenesis of Hepatoblastoma: A Wnt/beta-Catenin Perspective. Gene Expr 17:141-154 (2017) doi:10.3727/105221616X693639
* Czauderna P et al. Hepatoblastoma state of the art: pathology, genetics, risk stratification, and chemotherapy. Curr Opin Pediatr 26:19-28 (2014) doi:10.1097/MOP.0000000000000046
* Lopez-Terrada D and Zimmermann A. Current issues and controversies in the classification of pediatric hepatocellular tumors. Pediatr Blood Cancer 59:780-4 (2012) doi:10.1002/pbc.24214
